MNXR168752: reaction in the MetaNetX namespace

Reaction: 2 malonyl-CoA (MNXM1106093) + 12-hydroxyoctadecanoyl-CoA (MNXM145719) + 2 H(+) (MNXM1) = 2 CO2 (MNXM13) + 4-hydroxy-6-(11-hydroxyheptadecyl)-pyran-2-one (MNXM146948) + 3 CoA (MNXM727276)
Mass and charge balanced.
Compounds:
- malonyl-CoA (MNXM1106093; chebi:57384), C24H33N7O19P3S, charge -5, SMILES CC(C)(COP(=O)([O-])OP(=O)([O-])OC[C@H]1O[C@@H](N2C=NC3=C2N=CN=C3N)[C@H](O)[C@@H]1OP(=O)([O-])[O-])[C@@H](O)C(=O)NCCC(=O)NCCSC(=O)CC(=O)[O-]
- 12-hydroxyoctadecanoyl-CoA (MNXM145719; chebi:84202), C39H66N7O18P3S, charge -4, SMILES CCCCCCC(O)CCCCCCCCCCC(=O)SCCNC(=O)CCNC(=O)[C@H](O)C(C)(C)COP(=O)([O-])OP(=O)([O-])OC[C@H]1O[C@@H](N2C=NC3=C2N=CN=C3N)[C@H](O)[C@@H]1OP(=O)([O-])[O-]
- H(+) (MNXM1; mnx:PROTON), H, charge 1, SMILES [H+]
- CO2 (MNXM13; chebi:16526), CO2, charge 0, SMILES O=C=O
- 4-hydroxy-6-(11-hydroxyheptadecyl)-pyran-2-one (MNXM146948; chebi:85475), C22H38O4, charge 0, SMILES CCCCCCC(O)CCCCCCCCCCC1=CC(O)=CC(=O)O1
- CoA (MNXM727276; chebi:57287), C21H32N7O16P3S, charge -4, SMILES CC(C)(COP(=O)([O-])OP(=O)([O-])OC[C@H]1O[C@@H](N2C=NC3=C2N=CN=C3N)[C@H](O)[C@@H]1OP(=O)([O-])[O-])[C@@H](O)C(=O)NCCC(=O)NCCS

The same reaction in each source database:
- Rhea 45860: 12-hydroxyoctadecanoyl-CoA + 2 malonyl-CoA + 2 H(+) = 4-hydroxy-6-(11-hydroxyheptadecyl)-pyran-2-one + 2 CO2 + 3 CoA
